pyrazinoic acid
Homo sapiens, Comparative Toxicogenomics Database, MeSH C005296

Interactions in context:
- pyrazinoic acid inhibits the reaction [SLC22A6 protein affects the transport of Uric Acid] (PMID 12472777)
